Candidate Homo sapiens genes, from OCR of the figure and alias matching: IFNGR1, IFNAR1, IRF9, IFNGR2, ISG15, JAK1, IFNAR2, USP18, UBA7, UBE2L6, HERC5, SRC

Caption: The three functions of ISG15. (A) The ISGylation pathway during infection. After detecting the presence of an intra- or extracellular pathogen, several antimicrobial signaling pathways lead to the expression of ISGs, including ISG15 and its conjugation machinery. The covalent attachment of ISG15 to substrate proteins, also called ISGylation, relies on the activities of an E1 (UBA7) (1), E2 (UBE2L6) (2) and E3 (hHERC5/mHERC6) (3) enzyme. The product of the ISG15-conjugation pathway is an ISGylated host or viral protein (4). Target modification by ISG15 has a widespread negative effect on the replication, growth, egress and infectivity of four major classes of pathogens, including viruses, bacteria, fungi and protozoa (). Deconjugation is catalyzed by USP18 which releases ISG15 from its substrate (5) (). (B) Intra- and extracellular functions of free ISG15. Apart from its activity as a ubiquitin-like conjugate, ISG15 also exists in a free form with functions both inside and outside the cell. (1) Type I interferon (IFN-I) signaling is the main pathway for induction of ISG15 and the ISGylation machinery, including the deISGylase USP18. Binding of IFN-I to the dimeric IFN-I receptor (IFNAR1/2) results in recruitment and activation of Janus activated kinases (JAKs) and tyrosine kinase 2 (TYK2). Consequently, the JAKs phosphorylate STAT1 and STAT2 which dimerize and form a three-protein complex with IRF9. This complex translocates to the nucleus where it binds to IFN-responsive regulatory elements (ISRE) to initiate transcription of IFN-stimulated genes (ISGs). Among these genes is Usp18, which, in addition to its enzymatic activity, also functions as a negative regulator of IFN-I signaling by binding to IFNAR2 (). There, it prevents dimerization of the receptor and blocks recruitment of JAKs which puts a brake on IFN-I-signaling (). There, it prevents dimerization of the receptor and blocks recruitment of JAKs which puts a brake on IFN-I-signaling (). In humans, this function depends on direct interaction with ISG15 which protects USP18 from proteasomal degradation (). Apart from its role in IFN-I signaling, free ISG15 also blocks the activity of certain enzymes, impairs viral functions by sequestering viral proteins, regulates autophagy (). (2) When ISG15 is not conjugated to other proteins, it also becomes secreted through an unknown non-canonical secretion pathway (, ). In the extracellular space, it acts as a cytokine for NK and T cells where it binds to LFA-1 and induces the secretion of IFN-γ and IL-10 from secretory granules (). The mechanism relies on a synergy between IL-12 and ISG15 where IL-12 triggers the expression of IFN-γ and ISG15 promotes the secretion of IFN-γ through downstream activation of SRC kinases. In addition, ISG15 was shown to enhance secretion of other pro-inflammatory cytokines such as CXCL1, CXCL5, IL-1 and IL-6 (, ). Figure created with BioRender.com.
Paper: Proteomics Mapping of the ISGylation Landscape in Innate Immunity. Fabien Thery, et al. Front Immunol. 2021;12:720765. PMC8383068, F1
Pathway figure: Proteomics Mapping of the ISGylation Landscape in Innate Immunity
